CAP-1002 Drug Metabolism (SMP0129957)

Organism: Homo sapiens
Category: Metabolite Pathway / Metabolic

Compounds and other labels in the diagram:
Amino acids; Protein